One subsystem of OptFlux repository model iTT548, a genome-scale metabolic model of an organism that the file does not name: 2 reactions and 1 gene.

1. catalase
   2 Hydrogen peroxide => 2 H2O + Oxygen  (cytoplasm)
   Genes: TTC1872

2. carbamate kinase, EC 2.7.2.2
   Adenosine 5'-diphosphate (ADP) + Hydron + Carbamoyl phosphate => Adenosine 5'-triphosphate (ATP) + CO2 + Ammonia  (cytoplasm)

Subsystem: Unassigned